SEZ6 (seizure related 6 homolog (mouse))
Signalling relations curated in SPIKE. Organism: Homo sapiens.

Interacts with: TNK2 (IP) [PMID 16169070]